6-hydroxy-10-chlorobenzo(c)quinolizinium
Homo sapiens, Comparative Toxicogenomics Database, MeSH C451901

6-hydroxy-10-chlorobenzo(c)quinolizinium results in increased activity of protein:
- CFTR (PMID 14761197)

6-hydroxy-10-chlorobenzo(c)quinolizinium results in increased activity of protein mutant form:
- CFTR (PMID 18230692)

Interactions in context:
- 6-hydroxy-10-chlorobenzo(c)quinolizinium inhibits the reaction [CFTR protein mutant form inhibits the reaction [[Colforsin co-treated with Genistein] results in increased transport of Iodides]] (PMID 18230692)
